RPL28: innate immunity interactions
Curated in InnateDB. Organism: Homo sapiens.

- RNF2 (RING1B) physically associates with RPL28 (physical association). anti bait coimmunoprecipitation, epithelial cell, prostate gland, PMID 24457600